Curated chemical-gene interactions, Comparative Toxicogenomics Database
Organism: Longpotamon honanense

Interactions in context:
- the compound inhibits the reaction [Cadmium results in increased activity of CASP3 protein] (PMID 22692000)
- the compound inhibits the reaction [Cadmium results in increased activity of CASP9 protein] (PMID 22692000)

Effects on cell and tissue processes:
- the compound inhibits the reaction [Cadmium results in increased apoptotic process], in Gills (PMID 22692000)
- the compound inhibits the reaction [Cadmium results in increased cellular response to DNA damage stimulus], in Gills (PMID 22692000)
- the compound inhibits the reaction [Cadmium results in increased hydrogen peroxide biosynthetic process], in Gills (PMID 22692000)

Compound: Acetylcysteine (MeSH D000111)
